IGLC7: pathway-derived functional interactions
Reactome functional interaction network. Organism: Homo sapiens.

- IGLC7 acts on [catalysis, same complex, shared input] VAV2, VAV3.
- IGLC7 acts on [catalysis] C2, C4A, C4B, GAB2, GRAP2, ITK, LAT, LAT2, LCP2, PRKCQ, RAC1, SHC1, TEC.
- IGLC7 acts on and is acted on by [activation, catalysis, same complex, shared input] C1QA, C1QB, C1QC.
- IGLC7 acts on and is acted on by [catalysis, same complex, shared input] BLNK, BTK, CD247, CD3G, CD79A, CD79B, FCGR1A, FCGR2A, FCGR3A, GRB2, IGHD, IGHG1, IGHG2, IGHG3, IGHG4, IGHM, IGHV, IGHV1-2, IGHV1-46, IGHV1-69, IGHV2-5, IGHV2-70, IGHV3-11, IGHV3-13, IGHV3-23, IGHV3-30, IGHV3-33, IGHV3-48, IGHV3-53, IGHV3-7, IGHV3-9, IGHV4-34, IGHV4-39, IGHV4-59, IGHV7-81, IGLV1-40, IGLV1-44, IGLV1-47, IGLV1-51, IGLV2-11, IGLV2-14, IGLV2-23, IGLV2-8, IGLV3-1, IGLV3-19, IGLV3-21, IGLV3-25, IGLV3-27, IGLV6-57, IGLV7-43, NCK1, PLCG1, PLCG2, SH3KBP1, SOS1, V1-11, V1-13, V1-16, V1-20, V1-3, V1-5, V1-7, V1-9, V2-11, V2-15, V2-17, V2-19, V2-8, V3-2, V3-3, V3-4, V4-1, V4-2, V4-6, V5-1, V5-4, V5-6, VAV1.
- IGLC7 acts on and is acted on by [catalysis, shared input] IGKC, IGKV1-12, IGKV1-16, IGKV1-17, IGKV1-33, IGKV1-39, IGKV1-5, IGKV1D-12, IGKV1D-16, IGKV2-29, IGKV2-30, IGKV2D-28, IGKV2D-30, IGKV2D-40, IGKV3-11, IGKV3-15, IGKV3-20, IGKV3D-20, IGKV4-1, IGKV5-2, IGLC1, IGLC2, IGLC3, IGLC6, IGLV.
- IGLC7 inhibits (-) and is acted on by [catalysis, inhibition, same complex] LYN.
- IGLC7 inhibits (-) and is acted on by [catalysis, inhibition] BLK, FYN.
- IGLC7 is acted on by [activation] CRP.
- IGLC7 is acted on by [catalysis, inhibition, same complex, shared input] SYK.
- IGLC7 is acted on by [catalysis] FGR, HCK, SRC, YES1.
- IGLC7 is functionally linked, without direction, to [same complex, same reaction, shared input] CD22, PTPN6.
- IGLC7 is functionally linked, without direction, to [same complex, shared input] CRK, DOCK1, ELMO1, ELMO2, FCAMR, FCER1A, FCER1G, FCGR2B, MS4A2, PIK3CA, PIK3CB, PIK3R1, PIK3R2, SERPING1.
- IGLC7 is functionally linked, without direction, to [same complex] AMBP, C1R, C1S, IGHA1, IGHA2, IGHE, JCHAIN.
- IGLC7 is functionally linked, without direction, to [shared input] ACTR2, ACTR3, ARPC1A, ARPC1B, ARPC2, ARPC3, ARPC4, ARPC5, MYH2, MYO1C.